Mavs: innate immunity interactions
Curated in InnateDB. Organism: Mus musculus.

Complex of 3 interactors (physical association). anti tag coimmunoprecipitation, epithelial cell, embryonic kidney cell line, PMID 22833682
Ddx58 interacts with Mavs (physical association). anti bait coimmunoprecipitation, fibroblast, ear, PMID 21703540
Eya4 interacts with Mavs (physical association). anti tag coimmunoprecipitation, kidney cell line, PMID 19561593
Ifih1 interacts with Mavs (physical association). anti bait coimmunoprecipitation, fibroblast, ear, PMID 21703540
Mavs interacts with CC2D1A (physical association). anti tag coimmunoprecipitation, epithelial cell, embryonic kidney cell line, PMID 22833682
Mavs interacts with Nlrp3 (physical association). anti bait coimmunoprecipitation, dendritic cell, bone marrow, PMID 23582325
Mfn2 interacts with Mavs (physical association). anti bait coimmunoprecipitation, fibroblast, embryo, PMID 19690333
Sarm1 interacts with Mavs (physical association). anti bait coimmunoprecipitation, neuron, PMID 23499490
Smurf1 interacts with Mavs (physical association). affinity chromatography technology, PMID 23087404; anti bait coimmunoprecipitation, macrophage, ascites, PMID 23087404
TRADD physically interacts with Mavs (physical interaction). anti tag coimmunoprecipitation, kidney cell line, PMID 18439848
Tank physically interacts with Mavs (physical interaction). coimmunoprecipitation, embryonic fibroblast cell line, PMID 17327220
Traf3 interacts with Mavs (physical association). anti bait coimmunoprecipitation, PMID 16858409; pull down, PMID 16858409; pull down, epithelial cell, embryonic kidney cell line, PMID 23150880
Traf3 physically interacts with Mavs (physical interaction). x-ray crystallography, PMID 23150880
Trafd1 interacts with Mavs (physical association). anti tag coimmunoprecipitation, epithelial cell, kidney cell line, PMID 18849341
Trim31 interacts with Mavs (physical association). anti bait coimmunoprecipitation, macrophage, peritoneal macrophage, PMID 27992402